SLC38A5 (Homo sapiens): relations recorded in HumanCyc
The pairs below are inferred automatically from reactions and complexes. Any citations are for those, not for the pair itself.

SLC38A5 catalyses a step that follows the step catalysed by ATP1A1 [PMID 2430951, 2477373, 2559024, 2838329, 8798450, 8833915 and 14 more]; ATP1A2 [PMID 2430951, 2477373, 2559024, 2838329, 8798450, 8833915 and 14 more]; ATP1A3 [PMID 2430951, 2477373, 2559024, 2838329, 8798450, 8833915 and 14 more]; ATP1A4 [PMID 2430951, 2477373, 2559024, 2838329, 8798450, 8833915 and 14 more]; ATP1B1 [PMID 2430951, 2477373, 2559024, 2838329, 8798450, 8833915 and 14 more]; ATP1B2 [PMID 2430951, 2477373, 2559024, 2838329, 8798450, 8833915 and 14 more]; ATP1B3 [PMID 2430951, 2477373, 2559024, 2838329, 8798450, 8833915 and 14 more]; FXYD2 [PMID 2430951, 2477373, 2559024, 2838329, 8798450, 8918259 and 8 more]; NKAIN1; NKAIN2; NKAIN3; NKAIN4; SLC24A2 [PMID 9478004, 10484410, 10662833, 10823827, 11294880, 12379639 and 3 more]; SLC24A3 [PMID 9478004, 10484410, 10662833, 10823827, 11294880, 12379639 and 3 more]; SLC24A4; SLC24A5; SLC8A1; SLC8A2 [PMID 2484986, 10823827, 12406570, 12845534, 18195088].
SLC38A5 catalyses a step that precedes the step catalysed by AARS1; AARS2; AGXT [PMID 6783036]; AGXT2 [PMID 20018850]; ALAS1 [PMID 2095458]; ALAS2 [PMID 2095458]; ASNS [PMID 2564390, 2886907, 10823827, 12845534]; ASPG [PMID 28542249]; ASRGL1 [PMID 19839645]; ATP1A1 [PMID 2430951, 2477373, 2559024, 2838329, 8798450, 8833915 and 14 more]; ATP1A2 [PMID 2430951, 2477373, 2559024, 2838329, 8798450, 8833915 and 14 more]; ATP1A3 [PMID 2430951, 2477373, 2559024, 2838329, 8798450, 8833915 and 14 more]; ATP1A4 [PMID 2430951, 2477373, 2559024, 2838329, 8798450, 8833915 and 14 more]; ATP1B1 [PMID 2430951, 2477373, 2559024, 2838329, 8798450, 8833915 and 14 more]; ATP1B2 [PMID 2430951, 2477373, 2559024, 2838329, 8798450, 8833915 and 14 more]; ATP1B3 [PMID 2430951, 2477373, 2559024, 2838329, 8798450, 8833915 and 14 more]; BAAT [PMID 11980911, 12845534, 18195088]; CAD [PMID 19472, 6469715, 10347152, 10823827, 12845534]; CARNS1 [PMID 20097752]; CBS [PMID 681363, 19531479]; CTPS1 [PMID 16179339]; CTPS2 [PMID 10823827, 10899599, 12845534, 16179339]; FXYD2 [PMID 2430951, 2477373, 2559024, 2838329, 8798450, 8918259 and 8 more]; GARS1; GART [PMID 2183217].
SLC38A5 catalyses a step that precedes the step catalysed by GATM [PMID 3800397, 8547310, 12845534, 18195088]; GCAT; GFPT1 [PMID 1460020, 10198162, 10823827, 11842094, 12845534]; GFPT2 [PMID 1460020, 10198162, 10823827, 11842094, 12845534]; GLS [PMID 10719215]; GLS2 [PMID 17267261]; GLYAT; GLYATL1; GLYATL2; GMPS [PMID 8089153, 10823827, 12845534]; GNMT [PMID 10843803, 11810299, 12845534, 18195088]; GPT [PMID 1931970, 10823827, 11863375, 12845534]; GPT2 [PMID 10823827, 11863375, 12845534]; GSS [PMID 447639, 7646467, 12845534, 18195088]; HAL [PMID 8530107, 10823827, 12845534, 18195088]; HARS1; HARS2; HDC [PMID 10823827, 12845534, 14466899, 18195088, 22767596]; KYAT1 [PMID 7883047]; NADSYN1 [PMID 10823827, 12547821, 12845534]; NARS1; NARS2; NKAIN1; NKAIN2; NKAIN3.
SLC38A5 catalyses a step that precedes the step catalysed by NKAIN4; PFAS [PMID 8110788]; PPAT [PMID 8106516, 8380692, 9108165, 10823827, 12845534]; PTDSS1 [PMID 12845534, 19014349]; PTDSS2 [PMID 12845534, 19014349]; QARS1; SARS1; SARS2; SDS [PMID 2674117, 12845534, 18342636]; SDSL [PMID 18342636]; SHMT1 [PMID 8505317, 8611185, 9038835, 12845534, 18195088]; SHMT2 [PMID 8999870]; SLC24A2 [PMID 9478004, 10484410, 10662833, 10823827, 11294880, 12379639 and 3 more]; SLC24A3 [PMID 9478004, 10484410, 10662833, 10823827, 11294880, 12379639 and 3 more]; SLC24A4; SLC24A5 [PMID 11243884, 18166528, 23010199, 23364476]; SLC32A1 [PMID 12750892, 12845534, 15383652, 18195088]; SLC8A1; SLC8A2 [PMID 2484986, 10823827, 12406570, 12845534, 18195088]; SPTLC1 [PMID 9363775, 12845534]; SPTLC2 [PMID 9363775, 12845534]; SPTLC3 [PMID 9363775]; SPTSSA [PMID 9363775]; SRR [PMID 11054547].
SLC38A5 controls transport of the chemical L-alanine zwitterion [PMID 11243884]; L-asparagine zwitterion [PMID 11243884]; L-glutamine zwitterion [PMID 11243884]; L-histidine zwitterion; L-serine zwitterion [PMID 11243884]; glycine zwitterion [PMID 11243884]; sodium(1+) [PMID 11243884].